MNXR200176: reaction in the MetaNetX namespace

Reaction: diphosphate + (4R,5R)-4,5-dihydroxycyclohex-1-ene-1-carboxyadenylate = (4R,5R)-4,5-dihydroxycyclohex-1-ene-1-carboxylate + H(+) + ATP
Mass and charge balanced.

The same reaction in each source database:
- MetaCyc RXN-23637: (4R,5R)-4,5-dihydroxycyclohex-1-ene-1-carboxylate + ATP + H+ => (4R,5R)-4,5-dihydroxycyclohex-1-ene-1-carboxyadenylate + diphosphate
